A drug

## Properties
  Formula: C26H25F7N4O3
  Exact mass: 574.1815
  Mol weight: 574.49

## Efficacy
  Antineoplastic, gamma-Secretase inhibitor

## Targets
  PSEN1/PSENEN/NCSTN/APH1A

## Pathways of the targets
  Wnt signaling pathway (hsa04310)
  Notch signaling pathway (hsa04330)

The drug described above: Varegacestat (USAN/INN)
KEGG drug D13031

## Classification
  Target-based classification of drugs > Peptidases and inhibitors > Aspartic peptidases > Presenilin family > PSEN1/PSENEN/NCSTN/APH1A

## Cross-references
  PubChem: 505120120
